A compound

## Properties
Formula: C12H8S2
Exact mass: 216.0067
Mol weight: 216.33

The compound described above: 5-(3-Buten-1-ynyl)-2,2'-bithiophene
KEGG compound C08397
Also called: 5-(3-Buten-1-ynyl)-2,2'-bithienyl

## Cross-references
CAS: 1134-61-8
PubChem: 10593
ChEBI: 2015
KNApSAcK: C00001274
NIKKAJI: J149.956D
